Possible Homo sapiens genes, matched automatically to the figure's text: PRKACA, IQGAP1, PRKAR2B, KCNC2, PRKAR2A, PRKACB, PRKACG, AKAP5

Caption: A gene network by k-mean clustering was constructed with insulin signaling pathway enrichment (red color, p = 8.2e-8). Filled colors indicate the genes up-regulated (blue circles) and down-regulated (red circles) by GEO expression analyses.
Paper: An integrative study identifies KCNC2 as a novel predisposing factor for childhood obesity and the risk of diabetes in the Korean population. Joo-Yeon Hwang, et al. Sci Rep. 2016;6:33043. PMC5022012, F4
Pathway figure: An integrative study identifies KCNC2 as a novel predisposing factor for childhood obesity and the risk of diabetes in the Korean population
